Curated chemical-gene interactions, Comparative Toxicogenomics Database
Organism: Mus musculus

The compound results in increased mutagenesis of gene:
- Kras (PMID 9659573)

Compound: benz(j)aceanthrylene (MeSH C037411)
